PathWhiz transport with no transporter recorded (Mus musculus)

PE(24:0/24:1(15Z)): Mitochondrial Inner Membrane => Mitochondrial membrane
PE(24:0/24:1(15Z)): Endoplasmic Reticulum Membrane => Mitochondrial membrane
PC(24:0/24:1(15Z)): Endoplasmic Reticulum Membrane <=> Mitochondrial membrane
PE(24:1(15Z)/24:1(15Z)): Mitochondrial Inner Membrane => Mitochondrial membrane
PE(24:1(15Z)/24:1(15Z)): Endoplasmic Reticulum Membrane => Mitochondrial membrane
PC(24:1(15Z)/24:1(15Z)): Endoplasmic Reticulum Membrane <=> Mitochondrial membrane
PA(18:1(11Z)/18:1(11Z)): Mitochondrial Outer Membrane => Mitochondrial Inner Membrane
PA(18:1(11Z)/18:1(9Z)): Mitochondrial Outer Membrane => Mitochondrial Inner Membrane
PA(18:1(11Z)/18:2(9Z,12Z)): Mitochondrial Outer Membrane => Mitochondrial Inner Membrane
PA(18:1(11Z)/20:4(5Z,8Z,11Z,14Z)): Mitochondrial Outer Membrane => Mitochondrial Inner Membrane
PA(18:1(11Z)/22:5(4Z,7Z,10Z,13Z,16Z)): Mitochondrial Outer Membrane => Mitochondrial Inner Membrane
PA(18:1(11Z)/22:5(7Z,10Z,13Z,16Z,19Z)): Mitochondrial Outer Membrane => Mitochondrial Inner Membrane
PA(18:1(11Z)/22:6(4Z,7Z,10Z,13Z,16Z,19Z)): Mitochondrial Outer Membrane => Mitochondrial Inner Membrane
PA(18:1(9Z)/16:0): Mitochondrial Outer Membrane => Mitochondrial Inner Membrane
PA(18:1(9Z)/16:1(9Z)): Mitochondrial Outer Membrane => Mitochondrial Inner Membrane
PA(18:1(9Z)/18:0): Mitochondrial Outer Membrane => Mitochondrial Inner Membrane
PA(18:1(9Z)/18:1(11Z)): Mitochondrial Outer Membrane => Mitochondrial Inner Membrane
PA(18:1(9Z)/18:1(9Z)): Mitochondrial Outer Membrane => Mitochondrial Inner Membrane
PA(18:1(9Z)/18:2(9Z,12Z)): Mitochondrial Outer Membrane => Mitochondrial Inner Membrane
PA(18:1(9Z)/20:4(5Z,8Z,11Z,14Z)): Mitochondrial Outer Membrane => Mitochondrial Inner Membrane
PA(18:1(9Z)/22:5(4Z,7Z,10Z,13Z,16Z)): Mitochondrial Outer Membrane => Mitochondrial Inner Membrane
PA(18:1(9Z)/22:5(7Z,10Z,13Z,16Z,19Z)): Mitochondrial Outer Membrane => Mitochondrial Inner Membrane
PA(18:1(9Z)/22:6(4Z,7Z,10Z,13Z,16Z,19Z)): Mitochondrial Outer Membrane => Mitochondrial Inner Membrane
PA(18:2(9Z,12Z)/16:0): Mitochondrial Outer Membrane => Mitochondrial Inner Membrane
PA(18:2(9Z,12Z)/16:1(9Z)): Mitochondrial Outer Membrane => Mitochondrial Inner Membrane
PA(18:2(9Z,12Z)/18:0): Mitochondrial Outer Membrane => Mitochondrial Inner Membrane
PA(18:2(9Z,12Z)/18:1(11Z)): Mitochondrial Outer Membrane => Mitochondrial Inner Membrane
PA(18:2(9Z,12Z)/18:1(9Z)): Mitochondrial Outer Membrane => Mitochondrial Inner Membrane
PS(14:0/14:0): Endoplasmic Reticulum Membrane => Mitochondrial Inner Membrane
PE(14:0/14:0): Endoplasmic Reticulum Membrane <=> Mitochondrial Inner Membrane
PS(14:0/14:1(9Z)): Endoplasmic Reticulum Membrane => Mitochondrial Inner Membrane
PE(14:0/14:1(9Z)): Endoplasmic Reticulum Membrane <=> Mitochondrial Inner Membrane
PS(14:0/15:0): Endoplasmic Reticulum Membrane => Mitochondrial Inner Membrane
PE(14:0/15:0): Endoplasmic Reticulum Membrane <=> Mitochondrial Inner Membrane
PS(14:0/16:0): Endoplasmic Reticulum Membrane => Mitochondrial Inner Membrane
PE(14:0/16:0): Endoplasmic Reticulum Membrane <=> Mitochondrial Inner Membrane
PS(14:0/16:1(9Z)): Endoplasmic Reticulum Membrane => Mitochondrial Inner Membrane
PE(14:0/16:1(9Z)): Endoplasmic Reticulum Membrane <=> Mitochondrial Inner Membrane
PS(14:0/18:0): Endoplasmic Reticulum Membrane => Mitochondrial Inner Membrane
PE(14:0/18:0): Endoplasmic Reticulum Membrane <=> Mitochondrial Inner Membrane
PS(14:0/18:1(11Z)): Endoplasmic Reticulum Membrane => Mitochondrial Inner Membrane
PE(14:0/18:1(11Z)): Endoplasmic Reticulum Membrane <=> Mitochondrial Inner Membrane
PS(14:0/18:1(9Z)): Endoplasmic Reticulum Membrane => Mitochondrial Inner Membrane
PE(14:0/18:1(9Z)): Endoplasmic Reticulum Membrane <=> Mitochondrial Inner Membrane
PS(14:0/18:2(9Z,12Z)): Endoplasmic Reticulum Membrane => Mitochondrial Inner Membrane
PE(14:0/18:2(9Z,12Z)): Endoplasmic Reticulum Membrane <=> Mitochondrial Inner Membrane
PS(14:0/18:3(6Z,9Z,12Z)): Endoplasmic Reticulum Membrane => Mitochondrial Inner Membrane
PE(14:0/18:3(6Z,9Z,12Z)): Endoplasmic Reticulum Membrane <=> Mitochondrial Inner Membrane
PS(14:0/18:3(9Z,12Z,15Z)): Endoplasmic Reticulum Membrane => Mitochondrial Inner Membrane
PE(14:0/18:3(9Z,12Z,15Z)): Endoplasmic Reticulum Membrane <=> Mitochondrial Inner Membrane
PS(14:0/18:4(6Z,9Z,12Z,15Z)): Endoplasmic Reticulum Membrane => Mitochondrial Inner Membrane
PE(14:0/18:4(6Z,9Z,12Z,15Z)): Endoplasmic Reticulum Membrane <=> Mitochondrial Inner Membrane
PS(14:0/20:0): Endoplasmic Reticulum Membrane => Mitochondrial Inner Membrane
PE(14:0/20:0): Endoplasmic Reticulum Membrane <=> Mitochondrial Inner Membrane
PS(14:0/20:1(11Z)): Endoplasmic Reticulum Membrane => Mitochondrial Inner Membrane
PE(14:0/20:1(11Z)): Endoplasmic Reticulum Membrane <=> Mitochondrial Inner Membrane
PS(14:0/20:2(11Z,14Z)): Endoplasmic Reticulum Membrane => Mitochondrial Inner Membrane
PE(14:0/20:2(11Z,14Z)): Endoplasmic Reticulum Membrane <=> Mitochondrial Inner Membrane
PS(14:0/20:3(5Z,8Z,11Z)): Endoplasmic Reticulum Membrane => Mitochondrial Inner Membrane
PE(14:0/20:3(5Z,8Z,11Z)): Endoplasmic Reticulum Membrane <=> Mitochondrial Inner Membrane
PS(14:0/20:3(8Z,11Z,14Z)): Endoplasmic Reticulum Membrane => Mitochondrial Inner Membrane
PE(14:0/20:3(8Z,11Z,14Z)): Endoplasmic Reticulum Membrane <=> Mitochondrial Inner Membrane
PS(14:0/20:4(5Z,8Z,11Z,14Z)): Endoplasmic Reticulum Membrane => Mitochondrial Inner Membrane
PE(14:0/20:4(5Z,8Z,11Z,14Z)): Endoplasmic Reticulum Membrane <=> Mitochondrial Inner Membrane
PS(14:0/20:4(8Z,11Z,14Z,17Z)): Endoplasmic Reticulum Membrane => Mitochondrial Inner Membrane
PE(14:0/20:4(8Z,11Z,14Z,17Z)): Endoplasmic Reticulum Membrane <=> Mitochondrial Inner Membrane
PS(14:0/20:5(5Z,8Z,11Z,14Z,17Z)): Endoplasmic Reticulum Membrane => Mitochondrial Inner Membrane
PE(14:0/20:5(5Z,8Z,11Z,14Z,17Z)): Endoplasmic Reticulum Membrane <=> Mitochondrial Inner Membrane
PS(14:0/22:0): Endoplasmic Reticulum Membrane => Mitochondrial Inner Membrane
PE(14:0/22:0): Endoplasmic Reticulum Membrane <=> Mitochondrial Inner Membrane
PS(14:0/22:1(13Z)): Endoplasmic Reticulum Membrane => Mitochondrial Inner Membrane
PE(14:0/22:1(13Z)): Endoplasmic Reticulum Membrane <=> Mitochondrial Inner Membrane
PS(14:0/22:2(13Z,16Z)): Endoplasmic Reticulum Membrane => Mitochondrial Inner Membrane
PE(14:0/22:2(13Z,16Z)): Endoplasmic Reticulum Membrane <=> Mitochondrial Inner Membrane
PS(14:0/22:4(7Z,10Z,13Z,16Z)): Endoplasmic Reticulum Membrane => Mitochondrial Inner Membrane
PE(14:0/22:4(7Z,10Z,13Z,16Z)): Endoplasmic Reticulum Membrane <=> Mitochondrial Inner Membrane
PS(14:0/22:5(4Z,7Z,10Z,13Z,16Z)): Endoplasmic Reticulum Membrane => Mitochondrial Inner Membrane
PE(14:0/22:5(4Z,7Z,10Z,13Z,16Z)): Endoplasmic Reticulum Membrane <=> Mitochondrial Inner Membrane
PS(14:0/22:5(7Z,10Z,13Z,16Z,19Z)): Endoplasmic Reticulum Membrane => Mitochondrial Inner Membrane
PE(14:0/22:5(7Z,10Z,13Z,16Z,19Z)): Endoplasmic Reticulum Membrane <=> Mitochondrial Inner Membrane
PS(14:0/22:6(4Z,7Z,10Z,13Z,16Z,19Z)): Endoplasmic Reticulum Membrane => Mitochondrial Inner Membrane
PE(14:0/22:6(4Z,7Z,10Z,13Z,16Z,19Z)): Endoplasmic Reticulum Membrane <=> Mitochondrial Inner Membrane
PS(14:0/24:0): Endoplasmic Reticulum Membrane => Mitochondrial Inner Membrane
PE(14:0/24:0): Endoplasmic Reticulum Membrane <=> Mitochondrial Inner Membrane
PS(14:0/24:1(15Z)): Endoplasmic Reticulum Membrane => Mitochondrial Inner Membrane
PE(14:0/24:1(15Z)): Endoplasmic Reticulum Membrane <=> Mitochondrial Inner Membrane
PS(14:1(9Z)/14:1(9Z)): Endoplasmic Reticulum Membrane => Mitochondrial Inner Membrane
PE(14:1(9Z)/14:1(9Z)): Endoplasmic Reticulum Membrane <=> Mitochondrial Inner Membrane
PS(14:1(9Z)/15:0): Endoplasmic Reticulum Membrane => Mitochondrial Inner Membrane
PE(14:1(9Z)/15:0): Endoplasmic Reticulum Membrane <=> Mitochondrial Inner Membrane
PS(14:1(9Z)/16:0): Endoplasmic Reticulum Membrane => Mitochondrial Inner Membrane
PE(14:1(9Z)/16:0): Endoplasmic Reticulum Membrane <=> Mitochondrial Inner Membrane
PS(14:1(9Z)/16:1(9Z)): Endoplasmic Reticulum Membrane => Mitochondrial Inner Membrane
PE(14:1(9Z)/16:1(9Z)): Endoplasmic Reticulum Membrane <=> Mitochondrial Inner Membrane
PS(14:1(9Z)/18:0): Endoplasmic Reticulum Membrane => Mitochondrial Inner Membrane
PE(14:1(9Z)/18:0): Endoplasmic Reticulum Membrane <=> Mitochondrial Inner Membrane
PS(14:1(9Z)/18:1(11Z)): Endoplasmic Reticulum Membrane => Mitochondrial Inner Membrane
PE(14:1(9Z)/18:1(11Z)): Endoplasmic Reticulum Membrane <=> Mitochondrial Inner Membrane
PS(14:1(9Z)/18:1(9Z)): Endoplasmic Reticulum Membrane => Mitochondrial Inner Membrane
PE(14:1(9Z)/18:1(9Z)): Endoplasmic Reticulum Membrane <=> Mitochondrial Inner Membrane
PS(14:1(9Z)/18:2(9Z,12Z)): Endoplasmic Reticulum Membrane => Mitochondrial Inner Membrane
PE(14:1(9Z)/18:2(9Z,12Z)): Endoplasmic Reticulum Membrane <=> Mitochondrial Inner Membrane